# Flavonol 3-O-D-xylosylgalactoside
KEGG compound C04193

Properties
Formula: C26H28O12
Exact mass: 532.1581
Mol weight: 532.49

Classification
Glycosides > O-glycosides > Flavonoid glycosides > Flavones and flavonols

Comment
Generic compound in reaction hierarchy

Cross-references
PubChem: 6866
ChEBI: 28321
J-GLOBAL: J2.747.578G
